Reactions with no subsystem in Escherichia coli DH1
Subsystem of iEcDH1_1363, a genome-scale metabolic model of Escherichia coli DH1. It holds 6 reactions and 13 genes.

- Protein disulfide isomerase II (oxidized) + 2 Reduced glutathione => Protein disulfide isomerase II (reduced) + Oxidized glutathione in the periplasm. DsbC:glutathione thiotransferase, encoded by EcDH1_0799. MetaNetX MNXR97793.
- Fused thiol:disulfide interchange protein (oxidized) + Reduced thioredoxin => Fused thiol:disulfide interchange protein (reduced) + Oxidized thioredoxin in the cytosol. DsbD reductase, encoded by (EcDH1_3856 and EcDH1_1086) or (EcDH1_3856 and EcDH1_4196). MetaNetX MNXR97794.
- Periplasmic disulfide isomerase/thiol-disulphide oxidase (oxidized) + 2 Reduced glutathione => Periplasmic disulfide isomerase/thiol-disulphide oxidase (reduced) + Oxidized glutathione in the periplasm. DsbG:glutathione thiotransferase, encoded by EcDH1_3020. MetaNetX MNXR97795.
- Glutaredoxin (oxidized) + 2 Reduced glutathione => Glutaredoxin (reduced) + Oxidized glutathione in the cytosol. Glutaredoxin reductase (EC 1.8.4.2), encoded by EcDH1_2582 or EcDH1_0095 or EcDH1_1986 or EcDH1_2793. MetaNetX MNXR100431.
- H2O + Phosphonate => Hydrogen + Phosphate in the periplasm. Phosphonate hydrogenase (periplasm), encoded by EcDH1_3225. Rhea 29453, 29454; MetaNetX MNXR103149.
- Flavodoxin (oxidized) - obsolete + H+ + NADPH => Flavodoxin (reduced) - obsolete + NADP+ in the cytosol. Flavodoxin reductase (NADPH) (EC 1.19.1.1), encoded by (EcDH1_2953 and EcDH1_4061) or (EcDH1_0797 and EcDH1_4061). KEGG R11485; MetaNetX MNXR99598.

Genes: EcDH1_0799, EcDH1_3856, EcDH1_1086, EcDH1_4196, EcDH1_3020, EcDH1_2582, EcDH1_0095, EcDH1_1986, EcDH1_2793, EcDH1_3225, EcDH1_2953, EcDH1_4061, EcDH1_0797